2-(2,6-dimethylmorpholin-4-yl)-N-(5-(6-morpholin-4-yl-4-oxo-4H-pyran-2-yl)-9H-thioxanthen-2-yl)acetamide
Homo sapiens, Comparative Toxicogenomics Database, MeSH C546193

2-(2,6-dimethylmorpholin-4-yl)-N-(5-(6-morpholin-4-yl-4-oxo-4H-pyran-2-yl)-9H-thioxanthen-2-yl)acetamide results in decreased activity of protein:
- ATM (PMID 25977998)

Interactions in context:
- 2-(2,6-dimethylmorpholin-4-yl)-N-(5-(6-morpholin-4-yl-4-oxo-4H-pyran-2-yl)-9H-thioxanthen-2-yl)acetamide inhibits the reaction [Acetaminophen results in increased phosphorylation of ATM protein] (PMID 33971260)
- 2-(2,6-dimethylmorpholin-4-yl)-N-(5-(6-morpholin-4-yl-4-oxo-4H-pyran-2-yl)-9H-thioxanthen-2-yl)acetamide inhibits the reaction [potassium chromate(VI) results in increased expression of ATM protein modified form] (PMID 25977998)
- 2-(2,6-dimethylmorpholin-4-yl)-N-(5-(6-morpholin-4-yl-4-oxo-4H-pyran-2-yl)-9H-thioxanthen-2-yl)acetamide inhibits the reaction [tributyltin results in increased phosphorylation of ATM protein] (PMID 36319700)
- 2-(2,6-dimethylmorpholin-4-yl)-N-(5-(6-morpholin-4-yl-4-oxo-4H-pyran-2-yl)-9H-thioxanthen-2-yl)acetamide inhibits the reaction [tributyltin results in increased expression of CDKN1A protein] (PMID 36319700)
- 2-(2,6-dimethylmorpholin-4-yl)-N-(5-(6-morpholin-4-yl-4-oxo-4H-pyran-2-yl)-9H-thioxanthen-2-yl)acetamide inhibits the reaction [tributyltin results in increased expression of CDKN2B protein] (PMID 36319700)
- 2-(2,6-dimethylmorpholin-4-yl)-N-(5-(6-morpholin-4-yl-4-oxo-4H-pyran-2-yl)-9H-thioxanthen-2-yl)acetamide inhibits the reaction [potassium chromate(VI) results in increased phosphorylation of CHEK2 protein] (PMID 25977998)
- 2-(2,6-dimethylmorpholin-4-yl)-N-(5-(6-morpholin-4-yl-4-oxo-4H-pyran-2-yl)-9H-thioxanthen-2-yl)acetamide inhibits the reaction [tributyltin results in increased phosphorylation of H2AX protein] (PMID 36319700)
- 2-(2,6-dimethylmorpholin-4-yl)-N-(5-(6-morpholin-4-yl-4-oxo-4H-pyran-2-yl)-9H-thioxanthen-2-yl)acetamide promotes the reaction [Acetaminophen results in increased expression of H2AX protein] (PMID 33971260)
- 2-(2,6-dimethylmorpholin-4-yl)-N-(5-(6-morpholin-4-yl-4-oxo-4H-pyran-2-yl)-9H-thioxanthen-2-yl)acetamide inhibits the reaction [potassium chromate(VI) results in increased expression of TP53 protein modified form] (PMID 25977998)
- 2-(2,6-dimethylmorpholin-4-yl)-N-(5-(6-morpholin-4-yl-4-oxo-4H-pyran-2-yl)-9H-thioxanthen-2-yl)acetamide inhibits the reaction [tributyltin results in increased expression of TP53 protein] (PMID 36319700)
- 2-(2,6-dimethylmorpholin-4-yl)-N-(5-(6-morpholin-4-yl-4-oxo-4H-pyran-2-yl)-9H-thioxanthen-2-yl)acetamide inhibits the reaction [potassium chromate(VI) results in increased expression of TRIM28 protein modified form] (PMID 25977998)

Effects on cell and tissue processes:
- 2-(2,6-dimethylmorpholin-4-yl)-N-(5-(6-morpholin-4-yl-4-oxo-4H-pyran-2-yl)-9H-thioxanthen-2-yl)acetamide promotes the reaction [Acetaminophen results in decreased cellular metabolic process], in Fetus, Cell Line, Transformed (PMID 33971260)
- 2-(2,6-dimethylmorpholin-4-yl)-N-(5-(6-morpholin-4-yl-4-oxo-4H-pyran-2-yl)-9H-thioxanthen-2-yl)acetamide results in decreased cellular metabolic process, in Fetus, Cell Line, Transformed (PMID 33971260)
- 2-(2,6-dimethylmorpholin-4-yl)-N-(5-(6-morpholin-4-yl-4-oxo-4H-pyran-2-yl)-9H-thioxanthen-2-yl)acetamide promotes the reaction [Acetaminophen results in increased cellular response to DNA damage stimulus], in Fetus, Cell Line, Transformed, Mitochondria (PMID 33971260)
- 2-(2,6-dimethylmorpholin-4-yl)-N-(5-(6-morpholin-4-yl-4-oxo-4H-pyran-2-yl)-9H-thioxanthen-2-yl)acetamide promotes the reaction [potassium chromate(VI) results in increased negative regulation of mitotic cell cycle], in Lung, Fibroblasts, Cell Line (PMID 25977998)
- 2-(2,6-dimethylmorpholin-4-yl)-N-(5-(6-morpholin-4-yl-4-oxo-4H-pyran-2-yl)-9H-thioxanthen-2-yl)acetamide promotes the reaction [potassium chromate(VI) results in increased positive regulation of cell death], in Lung, Cell Line, Tumor (PMID 25977998)
- Ascorbic Acid inhibits the reaction [2-(2,6-dimethylmorpholin-4-yl)-N-(5-(6-morpholin-4-yl-4-oxo-4H-pyran-2-yl)-9H-thioxanthen-2-yl)acetamide promotes the reaction [potassium chromate(VI) results in increased positive regulation of cell death]], in Lung, Cell Line, Tumor (PMID 25977998)
- 2-(2,6-dimethylmorpholin-4-yl)-N-(5-(6-morpholin-4-yl-4-oxo-4H-pyran-2-yl)-9H-thioxanthen-2-yl)acetamide inhibits the reaction [Hydrogen Peroxide results in increased positive regulation of cellular senescence], in Fetus, Cerebellum, Astrocytes, Cells, Cultured (PMID 32949572)
- 2-(2,6-dimethylmorpholin-4-yl)-N-(5-(6-morpholin-4-yl-4-oxo-4H-pyran-2-yl)-9H-thioxanthen-2-yl)acetamide inhibits the reaction [Rotenone results in increased positive regulation of cellular senescence], in Fetus, Cerebellum, Astrocytes, Cells, Cultured (PMID 32949572)
